Gene product interaction network of “InterferonG” gene set—an up-regulated pathway in subcutaneous fat of OSA subjects relative to those without OSA
Obstructive sleep apnea and CPAP therapy alter distinct transcriptional programs in subcutaneous fat tissue. Sina A Gharib, et al. Sleep. 2020 Jun;43(6):zsz314. PMC7294406, Figure 4

Gene product interaction network of “Interferon-γ” gene set—an up-regulated pathway in subcutaneous fat of OSA subjects relative to those without OSA. A number of the most highly connected nodes (known as hubs) have been labeled, including interferon-γ (IFNG), FAS, STAT1, STAT3, CASP3, CASP8, and TNFSF10. Note that the interactions among these densely connected nodes (shown as green lines) capture the majority of the network’s overall connectivity (green and gray lines). These hubs represent key drivers of OSA-induced activation of interferon-γ signaling in subcutaneous adipose tissue. Full list of network nodes is provided in .

Possible Homo sapiens genes, matched automatically to the figure's text: IFNG, TNFSF10, FAS, CASP3, STAT1, CASP8, STAT3
